nitazoxanide
Mus musculus, Comparative Toxicogenomics Database, MeSH C041747

Nitazoxanide results in increased expression of mRNA:
- Arg1, Chil3 (PMID 38663798)

Nitazoxanide results in increased expression of protein:
- Arg1 (PMID 38663798)

Interactions in context:
- nitazoxanide inhibits the reaction [Lipopolysaccharides results in decreased expression of ARG1 mRNA] (PMID 38663798)
- nitazoxanide inhibits the reaction [Lipopolysaccharides results in increased expression of CCL2 mRNA] (PMID 38663798)
- nitazoxanide inhibits the reaction [Dextran Sulfate results in decreased expression of CDX2 protein] (PMID 38663798)
- nitazoxanide inhibits the reaction [Lipopolysaccharides results in decreased expression of CHIL3 mRNA] (PMID 38663798)
- nitazoxanide inhibits the reaction [Dextran Sulfate results in increased expression of IL17A mRNA] (PMID 38663798)
- nitazoxanide inhibits the reaction [Dextran Sulfate results in increased expression of and results in increased secretion of IL6 protein] (PMID 38663798)
- nitazoxanide inhibits the reaction [Dextran Sulfate results in increased expression of IL6 mRNA] (PMID 38663798)
- nitazoxanide inhibits the reaction [Lipopolysaccharides results in increased expression of IL6 mRNA] (PMID 38663798)
- nitazoxanide inhibits the reaction [Dextran Sulfate results in increased expression of and results in increased phosphorylation of JAK2 protein] (PMID 38663798)
- nitazoxanide inhibits the reaction [Lipopolysaccharides results in increased phosphorylation of JAK2 protein] (PMID 38663798)
- nitazoxanide inhibits the reaction [Dextran Sulfate results in increased secretion of MPO protein] (PMID 38663798)
- nitazoxanide inhibits the reaction [Lipopolysaccharides results in increased expression of NOS2 mRNA] (PMID 38663798)
- nitazoxanide inhibits the reaction [Dextran Sulfate results in decreased expression of OCLN protein] (PMID 38663798)
- nitazoxanide inhibits the reaction [Dextran Sulfate results in increased expression of and results in increased phosphorylation of STAT3 protein] (PMID 38663798)
- nitazoxanide inhibits the reaction [Lipopolysaccharides results in increased phosphorylation of STAT3 protein] (PMID 38663798)
- nitazoxanide inhibits the reaction [Dextran Sulfate results in decreased expression of TJP1 protein] (PMID 38663798)

Effects on cell and tissue processes:
- nitazoxanide inhibits the reaction [oligomycin A results in increased negative regulation of ATP biosynthetic process], in Myocytes, Cardiac, Cell Line (PMID 28942281)
- nitazoxanide inhibits the reaction [Oxygen deficiency results in increased negative regulation of ATP biosynthetic process], in Myocytes, Cardiac, Cell Line (PMID 28942281)
- nitazoxanide results in decreased positive regulation of mitochondrial membrane potential, in Myocytes, Cardiac, Cell Line (PMID 28942281)
